RTCB (Homo sapiens): relations recorded in PhosphoSitePlus

RTCB has its phosphorylation controlled by ABL1 [PMID 25814448, 35193953].